sodium arsenite (part 9 of 17)
Rattus norvegicus, Comparative Toxicogenomics Database, MeSH C017947

- Ellagic Acid inhibits the reaction [sodium arsenite results in increased creatine kinase activity], in Serum (PMID 29935397)
- ferulic acid inhibits the reaction [[sodium arsenite results in increased abundance of Arsenic] which results in increased creatine kinase activity], in Serum (PMID 31584213)
- Gallic Acid inhibits the reaction [sodium arsenite results in increased creatine kinase activity], in Serum (PMID 30472295)
- [sodium arsenite results in increased abundance of Arsenic] which results in increased creatine kinase activity, in Serum (PMID 31584213)
- sodium arsenite results in increased creatine kinase activity, in Serum (PMID 29935397, 30472295)
- Acetylcysteine inhibits the reaction [[[sodium arsenite results in increased abundance of Arsenic] which affects creatinine metabolic process] which results in increased abundance of Creatine], in Serum (PMID 32402895)
- Bosentan inhibits the reaction [[[sodium arsenite results in increased abundance of Arsenic] which affects creatinine metabolic process] which results in increased abundance of Creatinine], in Serum (PMID 33026618)
- Curcumin inhibits the reaction [sodium arsenite affects creatinine metabolic process], in Plasma (PMID 18809455)
- eleostearic acid inhibits the reaction [sodium arsenite affects creatinine metabolic process], in Plasma (PMID 23422533)
- eleostearic acid inhibits the reaction [[sodium arsenite affects creatinine metabolic process] which results in increased abundance of Creatinine], in Plasma (PMID 23422533)
- Hesperidin inhibits the reaction [[sodium arsenite affects creatinine metabolic process] which results in increased abundance of Creatinine], in Serum (PMID 30066062)
- pimagedine inhibits the reaction [[sodium arsenite affects creatinine metabolic process] which results in increased abundance of Creatinine], in Serum (PMID 34006163)
- punicic acid inhibits the reaction [sodium arsenite affects creatinine metabolic process], in Plasma (PMID 23422533)
- punicic acid inhibits the reaction [[sodium arsenite affects creatinine metabolic process] which results in increased abundance of Creatinine], in Plasma (PMID 23422533)
- S-methylisothiopseudouronium inhibits the reaction [[sodium arsenite affects creatinine metabolic process] which results in increased abundance of Creatinine], in Serum (PMID 34006163)
- sodium arsenite affects creatinine metabolic process, in Plasma (PMID 18809455, 23422533)
- sodium arsenite affects creatinine metabolic process, in Serum (PMID 30066062, 34006163)
- [sodium arsenite affects creatinine metabolic process] which results in increased abundance of Creatinine, in Plasma (PMID 23422533)
- [sodium arsenite affects creatinine metabolic process] which results in increased abundance of Creatinine, in Serum (PMID 30066062, 34006163)
- [sodium arsenite results in increased abundance of Arsenic] which affects creatinine metabolic process, in Serum (PMID 32402895, 33026618, 36822304)
- [[sodium arsenite results in increased abundance of Arsenic] which affects creatinine metabolic process] which results in increased abundance of Creatine, in Serum (PMID 32402895)
- [[sodium arsenite results in increased abundance of Arsenic] which affects creatinine metabolic process] which results in increased abundance of Creatinine, in Serum (PMID 33026618, 36822304)
- Succimer inhibits the reaction [[[sodium arsenite results in increased abundance of Arsenic] which affects creatinine metabolic process] which results in increased abundance of Creatine], in Serum (PMID 32402895)
- zingerone inhibits the reaction [[[sodium arsenite results in increased abundance of Arsenic] which affects creatinine metabolic process] which results in increased abundance of Creatinine], in Serum (PMID 36822304)
- 3,4-dihydroxyphenylethanol inhibits the reaction [sodium arsenite results in decreased cytochrome-c oxidase activity], in Brain, Mitochondria (PMID 28225195)
- coenzyme Q10 inhibits the reaction [sodium arsenite results in decreased cytochrome-c oxidase activity], in Heart, Mitochondria (PMID 27174133)
- Curcumin inhibits the reaction [sodium arsenite results in decreased cytochrome-c oxidase activity], in Brain, Frontal Lobe (PMID 24952339)
- Curcumin inhibits the reaction [sodium arsenite results in decreased cytochrome-c oxidase activity], in Brain, Hippocampus (PMID 24952339)
- Curcumin inhibits the reaction [sodium arsenite results in decreased cytochrome-c oxidase activity], in Corpus Striatum, Mitochondria (PMID 27966075)
- naringin inhibits the reaction [sodium arsenite results in decreased cytochrome-c oxidase activity], in Heart, Mitochondria (PMID 27174133)
- sodium arsenite results in decreased cytochrome-c oxidase activity, in Brain, Frontal Lobe (PMID 24952339)
- sodium arsenite results in decreased cytochrome-c oxidase activity, in Brain, Hippocampus (PMID 24952339)
- sodium arsenite results in decreased cytochrome-c oxidase activity, in Liver (PMID 25869292)
- sodium arsenite results in decreased cytochrome-c oxidase activity, in Liver, Mitochondria (PMID 26767369)
- sodium arsenite results in decreased cytochrome-c oxidase activity, in Heart, Mitochondria (PMID 27174133)
- sodium arsenite results in decreased cytochrome-c oxidase activity, in Brain, Mitochondria (PMID 28225195)
- sodium arsenite results in decreased cytochrome-c oxidase activity, in Corpus Striatum, Mitochondria (PMID 27966075)
- tetrahydrocurcumin inhibits the reaction [sodium arsenite results in decreased cytochrome-c oxidase activity], in Liver (PMID 25869292)
- Curcumin analog inhibits the reaction [sodium arsenite results in increased D-alanine:2-oxoglutarate aminotransferase activity], in Liver (PMID 24347089)
- Curcumin inhibits the reaction [sodium arsenite results in increased D-alanine:2-oxoglutarate aminotransferase activity], in Liver (PMID 24347089)
- sodium arsenite results in increased D-alanine:2-oxoglutarate aminotransferase activity, in Liver (PMID 24347089)
- [sodium arsenite results in increased abundance of Arsenic] which results in decreased dendrite arborization, in Hippocampus, Neurons (PMID 35993674)
- mecobalamin inhibits the reaction [[sodium arsenite results in increased abundance of Arsenic] which results in decreased detection of mechanical stimulus involved in sensory perception of pain], in Foot (PMID 33739591)
- [sodium arsenite results in increased abundance of Arsenic] which results in decreased detection of mechanical stimulus involved in sensory perception of pain, in Foot (PMID 33739591)
- [Ascorbic Acid co-treated with alpha-Tocopherol] inhibits the reaction [[sodium arsenite results in increased detection of oxidative stress] which results in decreased superoxide dismutase activity], in Spleen (PMID 37704839)
- [Ascorbic Acid co-treated with alpha-Tocopherol] inhibits the reaction [[sodium arsenite results in increased detection of oxidative stress] which results in decreased superoxide dismutase activity], in Thymus Gland (PMID 37704839)
- [Ascorbic Acid co-treated with alpha-Tocopherol] inhibits the reaction [[sodium arsenite results in increased detection of oxidative stress] which results in increased abundance of Malondialdehyde], in Spleen (PMID 37704839)
- [Ascorbic Acid co-treated with alpha-Tocopherol] inhibits the reaction [[sodium arsenite results in increased detection of oxidative stress] which results in increased abundance of Malondialdehyde], in Thymus Gland (PMID 37704839)
- [Ascorbic Acid co-treated with alpha-Tocopherol] inhibits the reaction [[sodium arsenite results in increased detection of oxidative stress] which results in increased protein oxidation], in Spleen (PMID 37704839)
- [Ascorbic Acid co-treated with alpha-Tocopherol] inhibits the reaction [[sodium arsenite results in increased detection of oxidative stress] which results in increased protein oxidation], in Thymus Gland (PMID 37704839)
- [lead chloride co-treated with Cadmium Chloride co-treated with Mercuric Chloride co-treated with sodium arsenite] results in increased detection of oxidative stress, in Cerebral Cortex (PMID 36646412)
- [lead chloride co-treated with Cadmium Chloride co-treated with Mercuric Chloride co-treated with sodium arsenite] results in increased detection of oxidative stress, in Cerebellum (PMID 36646412)
- [[lead chloride co-treated with Cadmium Chloride co-treated with Mercuric Chloride co-treated with sodium arsenite] results in increased detection of oxidative stress] which results in increased abundance of Malondialdehyde, in Cerebral Cortex (PMID 36646412)
- [[lead chloride co-treated with Cadmium Chloride co-treated with Mercuric Chloride co-treated with sodium arsenite] results in increased detection of oxidative stress] which results in increased abundance of Malondialdehyde, in Cerebellum (PMID 36646412)
- [[lead chloride co-treated with Cadmium Chloride co-treated with Mercuric Chloride co-treated with sodium arsenite] results in increased detection of oxidative stress] which results in increased abundance of Nitric Oxide, in Cerebral Cortex (PMID 36646412)
- [[lead chloride co-treated with Cadmium Chloride co-treated with Mercuric Chloride co-treated with sodium arsenite] results in increased detection of oxidative stress] which results in increased abundance of Nitric Oxide, in Cerebellum (PMID 36646412)
- Melatonin inhibits the reaction [[sodium arsenite results in increased abundance of Arsenic] which results in increased detection of oxidative stress], in Aorta (PMID 35598369)
- Melatonin inhibits the reaction [[[sodium arsenite results in increased abundance of Arsenic] which results in increased detection of oxidative stress] which results in decreased abundance of Glutathione], in Liver (PMID 38229313)
- Melatonin inhibits the reaction [[[sodium arsenite results in increased abundance of Arsenic] which results in increased detection of oxidative stress] which results in increased abundance of Malondialdehyde], in Liver (PMID 38229313)
- pimagedine inhibits the reaction [[sodium arsenite results in increased detection of oxidative stress] which results in decreased abundance of Glutathione], in Kidney (PMID 34006163)
- pimagedine inhibits the reaction [[sodium arsenite results in increased detection of oxidative stress] which results in decreased abundance of Glutathione], in Liver (PMID 34006163)
- pimagedine inhibits the reaction [[sodium arsenite results in increased detection of oxidative stress] which results in increased abundance of Superoxides], in Kidney (PMID 34006163)
- pimagedine inhibits the reaction [[sodium arsenite results in increased detection of oxidative stress] which results in increased abundance of Superoxides], in Liver (PMID 34006163)
- pimagedine inhibits the reaction [[sodium arsenite results in increased detection of oxidative stress] which results in increased abundance of Thiobarbituric Acid Reactive Substances], in Kidney (PMID 34006163)
- pimagedine inhibits the reaction [[sodium arsenite results in increased detection of oxidative stress] which results in increased abundance of Thiobarbituric Acid Reactive Substances], in Liver (PMID 34006163)
- S-methylisothiopseudouronium inhibits the reaction [[sodium arsenite results in increased detection of oxidative stress] which results in decreased abundance of Glutathione], in Kidney (PMID 34006163)
- S-methylisothiopseudouronium inhibits the reaction [[sodium arsenite results in increased detection of oxidative stress] which results in decreased abundance of Glutathione], in Liver (PMID 34006163)
- S-methylisothiopseudouronium inhibits the reaction [[sodium arsenite results in increased detection of oxidative stress] which results in increased abundance of Superoxides], in Kidney (PMID 34006163)
- S-methylisothiopseudouronium inhibits the reaction [[sodium arsenite results in increased detection of oxidative stress] which results in increased abundance of Superoxides], in Liver (PMID 34006163)
- S-methylisothiopseudouronium inhibits the reaction [[sodium arsenite results in increased detection of oxidative stress] which results in increased abundance of Thiobarbituric Acid Reactive Substances], in Kidney (PMID 34006163)
- S-methylisothiopseudouronium inhibits the reaction [[sodium arsenite results in increased detection of oxidative stress] which results in increased abundance of Thiobarbituric Acid Reactive Substances], in Liver (PMID 34006163)
- [sodium arsenite results in increased abundance of Arsenic] which results in increased detection of oxidative stress, in Kidney (PMID 36822304)
- [sodium arsenite results in increased abundance of Arsenic] which results in increased detection of oxidative stress, in Aorta (PMID 35598369)
- [sodium arsenite results in increased abundance of Arsenic] which results in increased detection of oxidative stress, in Liver (PMID 38229313)
- [sodium arsenite results in increased abundance of Arsenic] which results in increased detection of oxidative stress, in Prostate (PMID 38909693)
- [[sodium arsenite results in increased abundance of Arsenic] which results in increased detection of oxidative stress] which results in decreased abundance of Glutathione, in Liver (PMID 38229313)
- [[sodium arsenite results in increased abundance of Arsenic] which results in increased detection of oxidative stress] which results in increased abundance of Malondialdehyde, in Kidney (PMID 36822304)
- [[sodium arsenite results in increased abundance of Arsenic] which results in increased detection of oxidative stress] which results in increased abundance of Malondialdehyde, in Liver (PMID 38229313)
- [[sodium arsenite results in increased abundance of Arsenic] which results in increased detection of oxidative stress] which results in increased abundance of Malondialdehyde, in Prostate (PMID 38909693)
- sodium arsenite results in increased detection of oxidative stress, in Liver (PMID 34006163)
- sodium arsenite results in increased detection of oxidative stress, in Kidney (PMID 34006163)
- sodium arsenite results in increased detection of oxidative stress, in Spleen (PMID 37704839)
- sodium arsenite results in increased detection of oxidative stress, in Thymus Gland (PMID 37704839)
- [sodium arsenite results in increased detection of oxidative stress] which results in decreased abundance of Glutathione, in Kidney (PMID 34006163)
- [sodium arsenite results in increased detection of oxidative stress] which results in decreased abundance of Glutathione, in Liver (PMID 34006163)
- [sodium arsenite results in increased detection of oxidative stress] which results in decreased superoxide dismutase activity, in Spleen (PMID 37704839)
- [sodium arsenite results in increased detection of oxidative stress] which results in decreased superoxide dismutase activity, in Thymus Gland (PMID 37704839)
- [sodium arsenite results in increased detection of oxidative stress] which results in increased abundance of Lipid Peroxides, in Kidney (PMID 34006163)
- [sodium arsenite results in increased detection of oxidative stress] which results in increased abundance of Malondialdehyde, in Spleen (PMID 37704839)
- [sodium arsenite results in increased detection of oxidative stress] which results in increased abundance of Malondialdehyde, in Thymus Gland (PMID 37704839)
- [sodium arsenite results in increased detection of oxidative stress] which results in increased abundance of Superoxides, in Kidney (PMID 34006163)
- [sodium arsenite results in increased detection of oxidative stress] which results in increased abundance of Superoxides, in Liver (PMID 34006163)
- [sodium arsenite results in increased detection of oxidative stress] which results in increased abundance of Thiobarbituric Acid Reactive Substances, in Liver (PMID 34006163)
- [sodium arsenite results in increased detection of oxidative stress] which results in increased abundance of Thiobarbituric Acid Reactive Substances, in Kidney (PMID 34006163)
- [sodium arsenite results in increased detection of oxidative stress] which results in increased protein oxidation, in Spleen (PMID 37704839)
- [sodium arsenite results in increased detection of oxidative stress] which results in increased protein oxidation, in Thymus Gland (PMID 37704839)
- Sodium Selenite inhibits the reaction [[[lead chloride co-treated with Cadmium Chloride co-treated with Mercuric Chloride co-treated with sodium arsenite] results in increased detection of oxidative stress] which results in increased abundance of Malondialdehyde], in Cerebral Cortex (PMID 36646412)
- Sodium Selenite inhibits the reaction [[[lead chloride co-treated with Cadmium Chloride co-treated with Mercuric Chloride co-treated with sodium arsenite] results in increased detection of oxidative stress] which results in increased abundance of Nitric Oxide], in Cerebellum (PMID 36646412)
- [zinc chloride co-treated with Sodium Selenite] inhibits the reaction [[[lead chloride co-treated with Cadmium Chloride co-treated with Mercuric Chloride co-treated with sodium arsenite] results in increased detection of oxidative stress] which results in increased abundance of Malondialdehyde], in Cerebral Cortex (PMID 36646412)
- [zinc chloride co-treated with Sodium Selenite] inhibits the reaction [[[lead chloride co-treated with Cadmium Chloride co-treated with Mercuric Chloride co-treated with sodium arsenite] results in increased detection of oxidative stress] which results in increased abundance of Nitric Oxide], in Cerebral Cortex (PMID 36646412)
- [zinc chloride co-treated with Sodium Selenite] inhibits the reaction [[[lead chloride co-treated with Cadmium Chloride co-treated with Mercuric Chloride co-treated with sodium arsenite] results in increased detection of oxidative stress] which results in increased abundance of Nitric Oxide], in Cerebellum (PMID 36646412)
- zinc chloride inhibits the reaction [[[lead chloride co-treated with Cadmium Chloride co-treated with Mercuric Chloride co-treated with sodium arsenite] results in increased detection of oxidative stress] which results in increased abundance of Malondialdehyde], in Cerebellum (PMID 36646412)
- zingerone inhibits the reaction [[[sodium arsenite results in increased abundance of Arsenic] which results in increased detection of oxidative stress] which results in increased abundance of Malondialdehyde], in Kidney (PMID 36822304)
- sodium arsenite results in decreased developmental process involved in reproduction (PMID 31429093)
- sodium arsenite results in increased D-glutamyltransferase activity, in Blood, Serum (PMID 39083929)
- [Ascorbic Acid co-treated with alpha-Tocopherol] inhibits the reaction [sodium arsenite results in increased DNA catabolic process, endonucleolytic], in Lymphocytes (PMID 37704839)
- sodium arsenite results in increased DNA catabolic process, endonucleolytic, in Lymphocytes (PMID 37704839)
- sodium arsenite results in decreased dopamine biosynthetic process, in Corpus Striatum (PMID 30051311)
- sodium arsenite results in increased dopamine metabolic process, in Corpus Striatum (PMID 30051311)
- [sodium arsenite results in increased dopamine metabolic process] which results in increased abundance of 3,4-Dihydroxyphenylacetic Acid, in Corpus Striatum (PMID 30051311)
- [sodium arsenite results in increased dopamine metabolic process] which results in increased abundance of Homovanillic Acid, in Corpus Striatum (PMID 30051311)
- sodium arsenite affects drinking behavior (PMID 38977090)
- [sodium arsenite affects drinking behavior] which results in decreased abundance of Drinking Water (PMID 38977090)
- sodium arsenite results in decreased embryo implantation, in Uterus (PMID 29702248)
- sodium arsenite results in decreased endoplasmic reticulum organization, in Lung, Epithelium (PMID 34673086)
- [sodium arsenite results in increased abundance of Arsenic] which affects epididymis development, in Epididymis (PMID 33171135)
- sodium arsenite results in decreased epithelial structure maintenance, in Testis (PMID 30291770)
- sodium arsenite results in decreased epithelial structure maintenance, in Lung, Epithelium (PMID 34673086)
- [Ascorbic Acid co-treated with alpha-Tocopherol] inhibits the reaction [sodium arsenite affects erythrocyte homeostasis], in Blood (PMID 37704839)
- sodium arsenite affects erythrocyte homeostasis, in Blood (PMID 37704839)
- mecobalamin inhibits the reaction [[sodium arsenite results in increased abundance of Arsenic] which affects establishment of blood-nerve barrier], in Sciatic Nerve (PMID 33739591)
- [sodium arsenite results in increased abundance of Arsenic] which affects establishment of blood-nerve barrier, in Sciatic Nerve (PMID 33739591)
- Curcumin inhibits the reaction [sodium arsenite results in decreased estradiol 17-beta-dehydrogenase activity], in Ovary (PMID 31199764)
- lead acetate promotes the reaction [sodium arsenite results in decreased estradiol 17-beta-dehydrogenase activity], in Testis (PMID 30510688)
- Polysaccharides inhibits the reaction [sodium arsenite results in decreased estradiol 17-beta-dehydrogenase activity], in Ovary (PMID 31163222)
- sodium arsenite promotes the reaction [lead acetate results in decreased estradiol 17-beta-dehydrogenase activity], in Testis (PMID 30510688)
- sodium arsenite results in decreased estradiol 17-beta-dehydrogenase activity, in Testis (PMID 30510688)
- sodium arsenite results in decreased estradiol 17-beta-dehydrogenase activity, in Ovary (PMID 31163222, 31199764)
- Succimer inhibits the reaction [sodium arsenite results in decreased estradiol 17-beta-dehydrogenase activity], in Ovary (PMID 31163222)
- sodium arsenite results in decreased estradiol secretion, in Serum (PMID 30151564)
- Polysaccharides inhibits the reaction [sodium arsenite results in decreased estrogen biosynthetic process], in Serum (PMID 31163222)
- Polysaccharides inhibits the reaction [[sodium arsenite results in decreased estrogen biosynthetic process] which results in decreased abundance of Estradiol], in Serum (PMID 31163222)
- sodium arsenite results in decreased estrogen biosynthetic process, in Serum (PMID 31163222)
- [sodium arsenite results in decreased estrogen biosynthetic process] which results in decreased abundance of Estradiol, in Serum (PMID 31163222)
- Curcumin inhibits the reaction [[sodium arsenite affects estrogen metabolic process] which results in decreased abundance of Estradiol], in Ovary (PMID 31199764)
- sodium arsenite affects estrogen metabolic process, in Ovary (PMID 31199764)
- [sodium arsenite affects estrogen metabolic process] which results in decreased abundance of Estradiol, in Ovary (PMID 31199764)
- Curcumin inhibits the reaction [sodium arsenite affects estrous cycle], in Vagina (PMID 31199764)
- sodium arsenite affects estrous cycle, in Vagina (PMID 31199764)
- sodium arsenite affects estrous cycle (PMID 31429093)
- [sodium arsenite results in increased abundance of Arsenic] which results in decreased exploration behavior (PMID 29233033, 38056122)
- Vitamin E inhibits the reaction [[sodium arsenite results in increased abundance of Arsenic] which results in decreased exploration behavior] (PMID 29233033)
- [zinc chloride results in increased abundance of Zinc] inhibits the reaction [[sodium arsenite results in increased abundance of Arsenic] which results in decreased exploration behavior] (PMID 29233033)
- [sodium arsenite results in increased abundance of Arsenic] which results in increased extracellular matrix, in Liver (PMID 37999580)
- eleostearic acid inhibits the reaction [sodium arsenite affects fatty acid homeostasis], in Kidney (PMID 23422533)
- eleostearic acid inhibits the reaction [[sodium arsenite affects fatty acid homeostasis] which results in decreased abundance of Docosahexaenoic Acids], in Kidney (PMID 23422533)
- eleostearic acid inhibits the reaction [[sodium arsenite affects fatty acid homeostasis] which results in decreased abundance of Eicosapentaenoic Acid], in Kidney (PMID 23422533)
- eleostearic acid inhibits the reaction [[sodium arsenite affects fatty acid homeostasis] which results in decreased abundance of gamma-Linolenic Acid], in Kidney (PMID 23422533)
- eleostearic acid inhibits the reaction [[sodium arsenite affects fatty acid homeostasis] which results in decreased abundance of Linoleic Acid], in Kidney (PMID 23422533)
- eleostearic acid inhibits the reaction [[sodium arsenite affects fatty acid homeostasis] which results in increased abundance of Arachidonic Acid], in Kidney (PMID 23422533)
- punicic acid inhibits the reaction [sodium arsenite affects fatty acid homeostasis], in Kidney (PMID 23422533)
- punicic acid inhibits the reaction [[sodium arsenite affects fatty acid homeostasis] which results in decreased abundance of Docosahexaenoic Acids], in Kidney (PMID 23422533)
- punicic acid inhibits the reaction [[sodium arsenite affects fatty acid homeostasis] which results in decreased abundance of Eicosapentaenoic Acid], in Kidney (PMID 23422533)
- punicic acid inhibits the reaction [[sodium arsenite affects fatty acid homeostasis] which results in decreased abundance of gamma-Linolenic Acid], in Kidney (PMID 23422533)
- punicic acid inhibits the reaction [[sodium arsenite affects fatty acid homeostasis] which results in decreased abundance of Linoleic Acid], in Kidney (PMID 23422533)
- punicic acid inhibits the reaction [[sodium arsenite affects fatty acid homeostasis] which results in increased abundance of 13,16-docosadienoic acid], in Kidney (PMID 23422533)
- punicic acid inhibits the reaction [[sodium arsenite affects fatty acid homeostasis] which results in increased abundance of Arachidonic Acid], in Kidney (PMID 23422533)
- Silybin inhibits the reaction [sodium arsenite affects fatty acid homeostasis], in Plasma (PMID 24062023)
- Silybin inhibits the reaction [sodium arsenite affects fatty acid homeostasis], in Heart (PMID 24062023)
- sodium arsenite affects fatty acid homeostasis, in Plasma (PMID 24062023)
- sodium arsenite affects fatty acid homeostasis, in Heart (PMID 24062023)
- sodium arsenite affects fatty acid homeostasis, in Kidney (PMID 23422533)
- [sodium arsenite affects fatty acid homeostasis] which results in decreased abundance of Docosahexaenoic Acids, in Kidney (PMID 23422533)
- [sodium arsenite affects fatty acid homeostasis] which results in decreased abundance of Eicosapentaenoic Acid, in Kidney (PMID 23422533)
- [sodium arsenite affects fatty acid homeostasis] which results in decreased abundance of gamma-Linolenic Acid, in Kidney (PMID 23422533)
- [sodium arsenite affects fatty acid homeostasis] which results in decreased abundance of Linoleic Acid, in Kidney (PMID 23422533)
- [sodium arsenite affects fatty acid homeostasis] which results in increased abundance of 13,16-docosadienoic acid, in Kidney (PMID 23422533)
- [sodium arsenite affects fatty acid homeostasis] which results in increased abundance of Arachidonic Acid, in Kidney (PMID 23422533)
- Polysaccharides inhibits the reaction [sodium arsenite results in decreased female gonad development], in Ovary (PMID 31163222)
- Polysaccharides inhibits the reaction [sodium arsenite results in decreased female gonad development], in Uterus, Myometrium (PMID 31163222)
- Polysaccharides inhibits the reaction [sodium arsenite results in decreased female gonad development], in Uterus, Endometrium (PMID 31163222)
- sodium arsenite results in decreased female gonad development, in Ovary (PMID 31163222)
- sodium arsenite results in decreased female gonad development, in Uterus, Myometrium (PMID 31163222)
- sodium arsenite results in decreased female gonad development, in Uterus, Endometrium (PMID 31163222)
- Succimer inhibits the reaction [sodium arsenite results in decreased female gonad development], in Ovary (PMID 31163222)
- sodium arsenite results in increased ferroptosis, in Liver (PMID 32593899)
- sodium arsenite affects focal adhesion assembly, in Heart, Myoblasts, Cell Line (PMID 15537746)
- Acetylcysteine inhibits the reaction [[[sodium arsenite results in increased abundance of Arsenic] which affects folic acid metabolic process] which results in decreased abundance of Folic Acid], in Serum (PMID 32402895)
- Curcumin inhibits the reaction [[sodium arsenite affects folic acid metabolic process] which results in decreased abundance of Folic Acid], in Serum (PMID 31199764)
- Curcumin inhibits the reaction [[sodium arsenite affects folic acid metabolic process] which results in decreased abundance of Folic Acid], in Blood (PMID 31199764)
- sodium arsenite affects folic acid metabolic process, in Serum (PMID 31199764)
- [sodium arsenite affects folic acid metabolic process] which results in decreased abundance of Folic Acid, in Serum (PMID 31199764)
- [sodium arsenite results in increased abundance of Arsenic] which affects folic acid metabolic process, in Serum (PMID 32402895)
- [[sodium arsenite results in increased abundance of Arsenic] which affects folic acid metabolic process] which results in decreased abundance of Folic Acid, in Serum (PMID 32402895)
- Succimer inhibits the reaction [[[sodium arsenite results in increased abundance of Arsenic] which affects folic acid metabolic process] which results in decreased abundance of Folic Acid], in Serum (PMID 32402895)
- sodium arsenite results in decreased follicle-stimulating hormone secretion, in Plasma (PMID 12883085)
- Sodium Selenite inhibits the reaction [sodium arsenite results in decreased follicle-stimulating hormone secretion], in Plasma (PMID 12883085)
- Curcumin inhibits the reaction [sodium arsenite affects glucose homeostasis], in Plasma (PMID 18809455)
